Organism: Escherichia coli K-12 MG1655
EC: 5.6.2.2
Location: Cytoplasmic
General function: Involved in ATP binding
Specific function: DNA gyrase negatively supercoils closed circular double- stranded DNA in an ATP-dependent manner and also catalyzes the interconversion of other topological isomers of double-stranded DNA rings, including catenanes and knotted rings

Gene Ontology:
Component: chromosome; intracellular non-membrane-bounded organelle; non-membrane-bounded organelle; organelle
Function: adenyl nucleotide binding; adenyl ribonucleotide binding; ATP binding; binding; DNA binding; DNA topoisomerase (ATP-hydrolyzing) activity; DNA topoisomerase activity; nucleic acid binding; nucleoside binding; purine nucleoside binding
Process: cellular macromolecule metabolic process; DNA metabolic process; DNA topological change; macromolecule metabolic process; metabolic process

References:
PMID 6089112, PMID 3029692, PMID 9278503, PMID 7686882, PMID 9148951, PMID 16738553, PMID 9245398, PMID 3029031, PMID 16397293, PMID 2174443, PMID 1846808, PMID 1646964, PMID 3020376, PMID 1656869

Protein: DNA gyrase subunit B (gyrB, b3699, UniProt P0AES6)